MNXR182867: short-chain acyl-CoA:electron-transfer flavoprotein 2,3-oxidoreductase

Reaction: Reduced electron-transferring flavoprotein + Dehydroacyl-CoA = Electron-transferring flavoprotein + 3-substituted propionyl-CoA
Not balanced or not checked.
Compounds:
- Reduced electron-transferring flavoprotein (MNXM162270; keggC:C04570)
- Dehydroacyl-CoA (MNXM741125; seedM:cpd11707), C24H33N7O17P3S*, charge -4, SMILES [*]/C=C/C(=O)SCCNC(=O)CCNC(=O)[C@H](O)C(C)(C)COP(=O)([O-])OP(=O)([O-])OC[C@H]1O[C@@H](N2C=NC3=C(N)N=CN=C32)[C@H](O)[C@@H]1OP(=O)([O-])[O-]
- Electron-transferring flavoprotein (MNXM2228; keggC:C04253)
- 3-substituted propionyl-CoA (MNXM726998; chebi:65122), C24H39N7O17P3S*, charge 0, SMILES [*]CCC(=O)SCCNC(=O)CCNC(=O)[C@H](O)C(C)(C)COP(=O)(O)OP(=O)(O)OC[C@H]1O[C@@H](N2C=NC3=C2N=CN=C3N)[C@H](O)[C@@H]1OP(=O)(O)O

The same reaction in each source database:
- ModelSEED rxn39284 (short-chain acyl-CoA:electron-transfer flavoprotein 2,3-oxidoreductase): Electron-transferring flavoprotein + Short-chain acyl-CoA = Dehydroacyl-CoA + Reduced electron-transferring flavoprotein
